Organism: Aspergillus flavus

Sub-pathway: (S)-allantoin from urate
Step 1 of 3: Uricase, gene uaZ, UniProt Q00511, EC 1.7.3.3
  urate + O2 + H2O => 5-hydroxyisourate + H2O2 [RHEA:21368] PMID:1339455, PMID:17020862, PMID:25314114
  Regulation: 8-Azaxanthine is one of the most potent competitive inhibitors of uricase activity (PubMed:17020862). Hypoxanthine has only a small inhibitor effect, and caffeine has no effect at all (PubMed:17020862). Azide not only competes with dioxygen but also competes with the substrate for its enzymatic site (PubMed:25005084).
  Location: Peroxisome
  Evidence for the pathway: experimental (PMID:1339455)

Pathway: urate degradation (purine metabolism) in Aspergillus flavus.
